UDP-α-D-galacturonate biosynthesis I (from UDP-D-glucuronate)

Source: MetaCyc pathway diagram

Identifier: PWY-4861

Processes:
1. UDP-α-D-glucuronate <=> UDP-α-D-galacturonate
   catalysed by: Gla (needs or is activated by NAD+) (inhibited by UTP, UDP-α-D-xylose, UDP, UDP-α-D-glucose, UDP-α-D-galactose); UDP-D-glucuronic acid 4-epimerase (inhibited by UDP-L-arabinose, potassium chloride, sodium chloride, UDP, UDP-α-D-xylose)
